adcy6a (ZFIN:ZDB-GENE-060221-1)
Organism: Danio rerio
Type: Gene Ontology causal activity model

Annotated activities:
- adcy6a acts causally upstream of or within myelination in peripheral nervous system [genetic interaction: PMID 24319099]